MNXR197633: reaction in the MetaNetX namespace

Reaction: UDP (MNXM1102128) + apigeninidin 5-O-beta-D-glucoside (MNXM1368260) + 2 H(+) (MNXM1) = UDP-alpha-D-glucose (MNXM1364019) + Apigeninidin (MNXM1368492)
Mass and charge balanced.
EC numbers: 2.4.1

The same reaction in each source database:
- MetaCyc RXN-14427: UDP-alpha-D-glucose + apigeninidin => apigeninidin 5-O-beta-D-glucoside + UDP + H+
